Organism: Homo sapiens

Steps in order:

(1) CYP51A1 demethylates LAN
3 NADPH [cytosol] + LAN [endoplasmic reticulum membrane] + 3 O2 [cytosol] + 3 H+ [cytosol] => HCOOH [cytosol] + 4,4DMCHtOL [endoplasmic reticulum membrane] + 4 H2O [cytosol] + 3 NADP+ [cytosol]
Catalysed by: CYP51A1 [endoplasmic reticulum membrane], oxidoreductase activity, acting on paired donors, with incorporation or reduction of molecular oxygen, reduced flavin or flavoprotein as one donor, and incorporation of one atom of oxygen (EC 1.14.14.1)
Lanosterol 14-alpha demethylase (CYP51A1) catalyses oxidative C14-demethylation of lanosterol (LAN) to 4,4-dimethylcholesta-8(9),14,24-trien-3beta-ol (4,4DMCHOLtrienol). Although the reaction is annotated here as a single concerted event, studies with purified rat enzyme indicate that the methyl group is converted successively to an alcohol and an aldehyde before being released as formate (Stromstedt et al. 1996, Strushkevich et al. 2010).
Where:
  LAN = lanosterol
  HCOOH = formate
  4,4DMCHtOL = 4,4-dimethyl-5alpha-cholesta-8,14,24-trien-3beta-ol
Evidence (PubMed): 8619637, 3771545, 20149798, 11969204, 2007571
Follows, from another pathway: (S)-2,3-epoxysqualene => lanosterol
Leads to: step 13, step 2, step 3

(2) 4,4-dimethylcholesta-8(9),14,24-trien-3beta-ol is reduced to 4,4-dimethylcholesta-8(9),24-dien-3beta-ol [TM7SF2]
NADPH [cytosol] + 4,4DMCHtOL [endoplasmic reticulum membrane] + H+ [cytosol] => 14DMLANOL [endoplasmic reticulum membrane] + NADP+ [cytosol]
Catalysed by: TM7SF2 [endoplasmic reticulum membrane], Delta14-sterol reductase activity (EC 1.3.1.70)
4,4-dimethylcholesta-8(9),14,24-trien-3beta-ol and NADPH + H+ react to form 4,4-dimethylcholesta-8(9),24-dien-3beta-ol and NADP+, catalyzed by TM7SF2 in the endoplasmic reticulum. TM7SF2 protein has sterol delta14-reductase activity in vitro, and expression of the gene is induced by sterol starvation in human cells, as expected for a gene involved in sterol biosynthesis (Bennati et al. 2006). However, molecular studies of material from an individual with HEM/Greenberg skeletal dysplasia indicate that LBR, a protein that spans the inner nuclear membrane and has both laminin receptor and sterol delta14-reductase activities, is required for normal sterol 14delta-reductase activity in human cells. It remains to be determined whether both LBR and TM7SF2 catalyze this reaction in vivo, and whether the role of TM7SF2 is essential (Waterham et al. 2003).
Where:
  14DMLANOL = 14-demethyllanosterol
Evidence (PubMed): 16784888, 12618959
Leads to: step 3

(3) 4,4-dimethylcholesta-8(9),24-dien-3beta-ol is oxidized to 4-methyl,4-carboxycholesta-8(9),24-dien-3beta-ol
3 NADPH [cytosol] + 3 O2 [cytosol] + 14DMLANOL [endoplasmic reticulum membrane] + 3 H+ [cytosol] => 4 H2O [cytosol] + 4C4MZYMOL [endoplasmic reticulum membrane] + 3 NADP+ [cytosol]
Catalysed by: MSMO1 [endoplasmic reticulum membrane], C-4 methylsterol oxidase activity (EC 1.14.18.9)
4,4-dimethylcholesta-8(9),24-dien-3beta-ol, NADPH + H+, and O2 react to form 4-methyl,4-carboxycholesta-8(9),24-dien-3beta-ol, NADP+, and H2O. This reaction, in the endoplasmic reticulum, is catalyzed by SC4MOL (C-4 methylsterol oxidase). The human enzyme has been identified based on its sequence similarity to yeast methyl sterol oxidase (ERG25) and the ability of the cloned human gene to rescue ERG25-deficient yeast cells (Li and Kaplan 1996). The mechanism and stoichiometry of the reaction have been inferred from studies of partially purified rat enzyme (Gaylor et al. 1975; Fukushima et al. 1981).
Where:
  4C4MZYMOL = 4beta-methylzymosterol-4alpha-carboxylate
Evidence (PubMed): 7228857, 8663358, 240818
Leads to: step 4

(4) 4beta-methylzymosterol-4alpha-carboxylate + NADP(+) => 3-dehydro-4-methylzymosterol + CO2 + NADPH
4C4MZYMOL [endoplasmic reticulum membrane] + NADP+ [cytosol] => NADPH [cytosol] + CO2 [cytosol] + dh4MZYMOL [endoplasmic reticulum membrane] + H+ [cytosol]
Catalysed by: NSDHL [endoplasmic reticulum membrane], 3-beta-hydroxysteroid dehydrogenase [NAD(P)+]/C4-decarboxylase activity (EC 1.1.1.170)
4-methyl,4-carboxycholesta-8(9),24-dien-3beta-ol and NAD+ react to form 4-methylcholesta-8(9),24-dien-3-one, CO2, and NADH + H+. This reaction occurs in the endoplasmic reticulum, catalyzed by NSDHL (Caldas and Herman 2003). Defects in this enzyme are associated with CHILD syndrome (Congenital Hemidysplasia with Ichthyosiform nevus and Limb Defects) (Konig et al. 2000), but cholesterol biosynthesis in cells and tissues from affected individuals has not been characterized. Instead, the mechanism and stoichiometry of the reaction are inferred from biochemical studies of partially purified rat enzyme (Rahimtula and Gaylor 1972).
Where:
  dh4MZYMOL = 3-dehydro-4-methylzymosterol
Evidence (PubMed): 4401584, 14506130, 10710235
Leads to: step 5

(5) 4alpha-methylzymosterol + NADP(+) => 3-dehydro-4alpha-methylzymosterol + NADPH + H(+)
NADPH [cytosol] + dh4MZYMOL [endoplasmic reticulum membrane] + H+ [cytosol] => 4MZYMOL [endoplasmic reticulum membrane] + NADP+ [cytosol]
Catalysed by: HSD17B7 [endoplasmic reticulum membrane], 3-beta-hydroxysteroid 3-dehydrogenase (NADP+) activity (EC 1.1.1.270)
4-methylcholesta-8(9),24-dien-3-one and NADPH + H+ react to form 4-methylcholesta-8(9),24-dien-3beta-ol and NADP+. This reaction takes place in the endoplasmic reticulum, catalyzed by HSD17B7. Two isoforms of the enzyme due to alternative splicing have been identified but only the first has been tested for enzymatic activity (Marijanovic et al. 2003). The human enzyme has not been studied extensively; molecular details of the reaction are inferred from those worked out in studies of material from rat liver (Gaylor 2002).
Where:
  4MZYMOL = 4alpha-methylzymosterol
Evidence (PubMed): 12829805, 11969204
Leads to: step 6

(6) 4-methylcholesta-8(9),24-dien-3beta-ol is oxidized to 4-carboxycholesta-8(9),24-dien-3beta-ol
3 NADPH [cytosol] + 4MZYMOL [endoplasmic reticulum membrane] + 3 O2 [cytosol] + 3 H+ [cytosol] => 4CZYMOL [endoplasmic reticulum membrane] + 4 H2O [cytosol] + 3 NADP+ [cytosol]
Catalysed by: MSMO1 [endoplasmic reticulum membrane], C-4 methylsterol oxidase activity (EC 1.14.18.9)
4-methylcholesta-8(9),24-dien-3beta-ol, NADPH + H+, and O2 react to form 4-carboxycholesta-8(9),24-dien-3beta-ol, NADP+, and H2O. This reaction, in the endoplasmic reticulum, is catalyzed by SC4MOL (C-4 methylsterol oxidase). The human enzyme has been identified based on its sequence similarity to yeast methyl sterol oxidase (ERG25) and the ability of the cloned human gene to rescue ERG25-deficient yeast cells (Li and Kaplan 1996). The mechanism and stoichiometry of the reaction have been inferred from studies of partially purified rat enzyme (Gaylor et al. 1975; Fukushima et al. 1981).
Where:
  4CZYMOL = 4alpha-carboxyzymosterol(1-)
Evidence (PubMed): 7228857, 8663358, 240818
Leads to: step 7

(7) 4α-carboxyzymosterol + NADP+ = zymosterone + CO2 + NADPH
4CZYMOL [endoplasmic reticulum membrane] + NAD [cytosol] => ZYMONE [endoplasmic reticulum membrane] + NADH [cytosol] + CO2 [cytosol] + H+ [cytosol]
Catalysed by: NSDHL [endoplasmic reticulum membrane], 3-beta-hydroxysteroid dehydrogenase [NAD(P)+]/C4-decarboxylase activity (EC 1.1.1.170)
4-carboxycholesta-8(9),24-dien-3beta-ol and NAD+ react to form zymosterone (cholesta-8(9),24-dien-3-one), CO2, and NADH + H+. This reaction occurs in the endoplasmic reticulum, catalyzed by NSDHL (Caldas and Herman 2003). Defects in this enzyme are associated with CHILD syndrome (Congenital Hemidysplasia with Ichthyosiform nevus and Limb Defects) (Konig et al. 2000), but cholesterol biosynthesis in cells and tissues from affceted individuals has not been characterized. Instead, the mechanism and stoichiometry of the reaction are inferred from biochemical studies of partially purified rat enzyme (Rahimtula and Gaylor 1972).
Where:
  ZYMONE = zymosterone
Evidence (PubMed): 4401584, 14506130, 10710235
Leads to: step 8

(8) zymosterone + NADPH + H(+) => zymosterol + NADP(+)
NADPH [cytosol] + ZYMONE [endoplasmic reticulum membrane] + H+ [cytosol] => ZYMOL [endoplasmic reticulum membrane] + NADP+ [cytosol]
Catalysed by: HSD17B7 [endoplasmic reticulum membrane], 3-beta-hydroxysteroid 3-dehydrogenase (NADP+) activity (EC 1.1.1.270)
Zymosterone (cholesta-8(9),24-dien-3-one) and NADPH + H+ react to form zymosterol (cholesta-8(9),24-dien-3beta-ol) and NADP+. This reaction takes place in the endoplasmic reticulum, catalyzed by HSD17B7. Two isoforms of the enzyme due to alternative splicing have been identified but only the first has been tested for enzymatic activity (Marijanovic et al. 2003). The human enzyme has not been studied extensively; molecular details of the reaction are inferred from those worked out in studies of material from rat liver (Gaylor 2002).
Where:
  ZYMOL = zymosterol
Evidence (PubMed): 12829805, 11969204
Leads to: step 9
Leads on, in another pathway, to: DHCR24 reduces ZYMOL to ZYMSTNL

(9) zymosterol => 5alpha-cholesta-7,24-dien-3beta-ol
ZYMOL => CHdOL
Compartment: endoplasmic reticulum membrane
Catalysed by: EBP, steroid Delta-isomerase activity (EC 5.3.3.1)
Isomerization of zymosterol to cholesta-7,24-dien-3beta-ol is catalyzed by EBP in the endoplasmic reticulum. The biochemical details of the reaction have been established through studies of purified rat EBP; the role of the human enzyme has been established through studies of patients deficient in it (Derry et al. 1999; Braverman et al. 1999).
Where:
  CHdOL = 5alpha-cholesta-7,24-dien-3beta-ol
Evidence (PubMed): 10391218, 2422166, 10391219
Leads to: step 10

(10) Cholesta-7,24-dien-3beta-ol is desaturated to form cholesta-5,7,24-trien-3beta-ol
CHdOL [endoplasmic reticulum membrane] + NADPH [cytosol] + O2 [cytosol] + H+ [cytosol] => 7dhDESOL [endoplasmic reticulum membrane] + 2 H2O [cytosol] + NADP+ [cytosol]
Catalysed by: SC5D [endoplasmic reticulum membrane], C-5 sterol desaturase activity
Cholesta-7,24-dien-3beta-ol, NADPH + H+, and O2 react to form cholesta-5,7,24-trien-3beta-ol, NADP+, and 2 H2O, catalyzed by SC5D. This reaction takes place in the endoplasmic reticulum. Its biochemical details are inferred from those of the reaction catalyzed by the purified rat protein (Kawata et al. 1985). The role of human SC5D in catalyzing this reaction in vivo is established from studies of patients in whom the enzyme is defective (Brunetti-Pierri et al. 2002; Krakowiak et al. 2003).
Where:
  7dhDESOL = 7-dehydrodesmosterol
Evidence (PubMed): 3997841, 12189593, 12812989
Leads to: step 11

(11) Cholesta-5,7,24-trien-3beta-ol is reduced to desmosterol
NADPH [cytosol] + 7dhDESOL [endoplasmic reticulum membrane] + H+ [cytosol] => DESMOL [endoplasmic reticulum membrane] + NADP+ [cytosol]
Catalysed by: DHCR7 [endoplasmic reticulum membrane], 7-dehydrocholesterol reductase activity (EC 1.3.1.21)
Cholesta-5,7,24-trien-3beta-ol and NADPH + H+ react to form desmosterol and NADP+. This reaction is catalyzed by DHCR7, associated with the endoplasmic reticulum membrane. The biochemical details of the reaction are inferred from those of the reaction catalyzed by the well-studied rat enzyme (Bae et al. 1999).
Where:
  DESMOL = desmosterol
Evidence (PubMed): 10329655, 9465114
Leads to: step 12

(12) Reduction of desmosterol to cholesterol
NADPH [cytosol] + DESMOL [endoplasmic reticulum membrane] + H+ [cytosol] => CHOL [endoplasmic reticulum membrane] + NADP+ [cytosol]
Catalysed by: DHCR24 [endoplasmic reticulum membrane], Delta24-sterol reductase activity (EC 1.3.1.72)
Desmosterol is reduced by NADPH + H+ to form cholesterol and NADP+, catalyzed by DHCR24 associated with the endoplasmic reticulum membrane.
Where:
  CHOL = cholesterol
Evidence (PubMed): 11519011
Leads on, in another pathway, to: ARV1 transports CHOL from ER membrane to plasma membrane

(13) 4,4-dimethylcholesta-8(9),14,24-trien-3beta-ol is reduced to 4,4-dimethylcholesta-8(9),24-dien-3beta-ol [LBR]
NADPH + H+ + 4,4DMCHtOL => 14DMLANOL + NADP+
Compartment: nuclear envelope
Catalysed by: LBR, Delta14-sterol reductase activity (EC 1.3.1.70)
4,4-dimethylcholesta-8(9),14,24-trien-3beta-ol and NADPH + H+ react to form 4,4-dimethylcholesta-8(9),24-dien-3beta-ol and NADP+, catalyzed by LBR in the nuclear envelope. LBR protein spans the inner nuclear envelope, has an aminoterminal region with properties of a laminin receptor and a carboxyterminal domain with sequence similarity to sterol delta14-reductases (Holmer et al. 1998). Studies of material from an individual with HEM/Greenberg skeletal dysplasia indicate that LBR catalyzes the sterol delta14-reductase step of cholesterol biosynthesis in vivo. DNA sequencing revealed homozygosity for a mutant LBR allele encoding a truncated protein in the affected individual, and cells from the individual accumulated cholesta-8,14-dien-3beta-ol in culture. Transfection of wild-type LBR into the cultured cells reversed the accumulation of cholesta-8,14-dien-3beta-ol (Waterham et al. 2003). This observation is surprising because a second gene, TM7SF2, encodes an efficient sterol delta14-reductase that is localized to the endoplasmic reticulum whose expression is up-regulated in response to sterol depletion (Bennati et al. 2006). The physiological roles of LBR and TM7SF2 in vivo remain to be determined.
Evidence (PubMed): 12618959, 16784888, 9878250

Genes (10): CYP51A1, DHCR24, DHCR7, EBP, HSD17B7, LBR, MSMO1, NSDHL, SC5D, TM7SF2

Name of the pathway: Cholesterol biosynthesis via desmosterol (Bloch pathway)
Reactome R-HSA-6807047; GO: cholesterol biosynthetic process (GO:0006695)

Part of: Cholesterol biosynthesis

The transformation of zymosterol into cholesterol can follow either of routes, one in which reduction of the double bond in the isooctyl side chain is the final step (cholesterol synthesis via desmosterol, also known as the Bloch pathway) and one in which this reduction is the first step (cholesterol biosynthesis via lathosterol, also known as the Kandutsch-Russell pathway). The former pathway is prominent in the liver and many other tissues while the latter is prominent in skin, where it may serve as the source of the 7-dehydrocholesterol that is the starting point for the synthesis of D vitamins (Mitsche et al. 2015).
Evidence (PubMed): 26114596